Developmental protein
Organism: Homo sapiens
Source: UniProt keyword, keyword

Members (1003):
- AAMP, ACKR3, ACSBG2, ADAD1, ADAM18, ADCYAP1R1, ADGRG1, AFG2A, AGFG1, AGGF1, AGRN, AHDC1, AHI1, AIDA, AIMP2, AKIRIN2, AKT1, AKT2, ALPK3, ALX1, ALX3, ALX4, AMBRA1, AMIGO1, AMN, ANG, ANGPT1, ANGPT2, ANGPTL6, ANO1, ANPEP, APELA, APLN, APLNR, ARC, ARHGAP22, ARHGAP24, ARHGEF2, ARX, ASB1, ASCL1, ASCL2, ASF1B, ASZ1, ATOH1, ATOH7, ATOH8, AXIN1, AXIN2, B3GNT5
- BANP, BAP1, BEX1, BHLHA9, BICC1, BIN1, BMP1, BMP10, BMP2, BMP3, BMP4, BMP5, BMP6, BMP7, BMP8A, BMP8B, BOLL, BTBD7, C1GALT1, CACTIN, CADM1, CAMK1, CAMK2B, CAMK2G, CASZ1, CATSPER1, CATSPER2, CATSPER3, CATSPER4, CATSPERB, CATSPERD, CATSPERG, CAVIN4, CBLL1, CCBE1, CCDC120, CCDC85C, CCHCR1, CCIN, CCM2, CCSAP, CDK20, CDX1, CDX2, CDX4, CEBPA, CELSR1, CELSR2, CELSR3, CEMIP2
- CENPE, CENPF, CEP131, CEP55, CFAP53, CFC1, CFC1B, CFDP1, CHL1, CHRD, CHRDL1, CHRDL2, CHURC1, CILK1, CIMAP1A, CIT, CITED1, CITED2, CLPTM1, CNMD, CNOT1, CNOT2, CNOT3, CNTF, COL13A1, COL15A1, COL19A1, COLEC11, CRB2, CREB3L1, CREB3L2, CREM, CRX, CSPG4, CSPG5, CSRP2, CSRP3, CT55, CTNNA2, CTNND2, CUSTOS, CUX1, CXCL17, CYFIP1, CYLC1, CYLC2, DAB1, DAB2, DAB2IP, DACH1
- DACH2, DACT1, DAZ1, DAZ2, DAZ3, DAZ4, DAZAP1, DAZL, DBN1, DBX1, DCAF7, DCC, DCLK1, DCX, DDX11, DDX25, DDX4, DEAF1, DHH, DHX36, DIAPH2, DIP2A, DISC1, DISP1, DIXDC1, DKK1, DKK2, DKK3, DKK4, DLL1, DLL3, DLL4, DLX1, DLX2, DLX3, DLX4, DLX5, DLX6, DMBT1, DMBX1, DMRT1, DMRT3, DNASE2, DND1, DNHD1, DOCK7, DONSON, DPPA3, DPPA4, DPPA5
- DPY19L2, DPYSL2, DRAXIN, DRGX, DUX4, DVL1, DVL1P1, DVL2, DVL3, DYNC2H1, DYNC2LI1, DZIP1, EBF1, EBF2, EBF3, EBF4, ECSCR, EDA, EDA2R, EDAR, EDARADD, EDF1, EDIL3, EFNA5, EFNB1, EFNB2, EFNB3, EGFL6, EGFL7, EGFR, EID2, EID2B, ELAVL3, ELF3, EMX1, EMX2, EN1, EN2, ENC1, EOMES, EPAS1, EPHA4, EPHA7, EPHA8, EPHB2, EPHB3, EPHB4, ERBB4, EREG, ERMARD
- EVX1, EVX2, EYA1, EYA2, EYA3, EYA4, FAM3C, FARP1, FAT3, FBXO45, FBXW4, FEV, FEZF1, FEZF2, FGF1, FGF17, FGF2, FGF3, FGF4, FGF6, FGF8, FGF9, FHL1, FIGLA, FLG, FLNB, FLRT1, FLRT2, FLRT3, FLT1, FMN2, FMNL3, FOXA1, FOXA2, FOXA3, FOXC1, FOXC2, FOXD3, FOXG1, FOXI3, FOXK1, FOXN1, FOXN4, FOXO4, FREM1, FREM2, FRZB, FUZ, FXR1, FYN
- FZD1, FZD10, FZD2, FZD3, FZD4, FZD5, FZD6, FZD7, FZD8, FZD9, G2E3, GADD45B, GADD45G, GAP43, GAS7, GCM1, GCM2, GDF3, GDF6, GFI1B, GGN, GGNBP1, GGNBP2, GLDN, GLI1, GLI2, GLIS2, GMCL1, GMCL2, GPM6B, GPR157, GPR161, GPSM1, GPX4, GREB1L, GREM2, GRHL1, GSC, GSK3B, GSX1, GSX2, GTF2IRD1, H1-6, H1-7, H1-9P, HACD1, HAND1, HAND2, HECA, HEG1
- HELLS, HEMGN, HES4, HES5, HES6, HES7, HESX1, HEY1, HEY2, HEYL, HHAT, HHEX, HIC1, HIF3A, HMX1, HMX2, HMX3, HNRNPU, HOOK1, HOPX, HOXA1, HOXA10, HOXA11, HOXA13, HOXA2, HOXA3, HOXA4, HOXA5, HOXA6, HOXA7, HOXA9, HOXB1, HOXB13, HOXB2, HOXB3, HOXB4, HOXB5, HOXB6, HOXB7, HOXB8, HOXB9, HOXC10, HOXC11, HOXC12, HOXC13, HOXC4, HOXC5, HOXC6, HOXC8, HOXC9
- HOXD1, HOXD10, HOXD11, HOXD12, HOXD13, HOXD3, HOXD4, HOXD8, HOXD9, HRNR, ID1, ID2, IFITM5, IFRD1, IFT122, IFT172, IFT74, IGSF10, IGSF9, IHH, IKZF1, INA, INSC, INSM1, INTU, INVS, IQCN, IRX3, ISL1, ISL2, ISLR2, ITGA8, JAG1, JAG2, JARID2, JMJD6, JPH2, KAZALD1, KCTD11, KCTD15, KDF1, KDM1A, KDM1B, KDM5A, KDR, KIAA0319, KIAA1217, KIF26B, KIF2A, KIFBP
- KLHL40, L1CAM, LBH, LBX1, LCLAT1, LDB1, LEFTY1, LEFTY2, LEG1, LFNG, LGR4, LHX1, LHX6, LMBRD1, LMX1A, LMX1B, LNPK, LRIG3, LRP1, LRP4, LRP5, LRP6, LSM14A, LSM14B, MAB21L1, MAB21L2, MAEL, MAK, MARK2, MBNL3, MCL1, MCTP2, MDFI, MDGA1, MDK, MEA1, MECOM, MEF2A, MEF2C, MEF2D, MEIS1, MEIS2, MEOX1, MEOX2, MESP1, MESP2, METRN, METTL23, MFNG, MGP
- MITF, MIXL1, MKX, MLF1, MMP19, MN1, MORC1, MOV10L1, MRTFB, MSGN1, MSX1, MSX2, MTURN, MUSK, MYCBPAP, MYF5, MYF6, MYOD1, MYOG, MYT1, MYT1L, N4BP2L1, N4BP3, NAA15, NANOG, NANOS2, NANOS3, NAV1, NDE1, NDEL1, NDRG2, NEPRO, NES, NEUROD1, NEUROD2, NEUROD4, NEUROD6, NEUROG1, NEUROG2, NEUROG3, NEXMIF, NFATC3, NFATC4, NGEF, NGFR, NGRN, NHLH1, NHLH2, NIPBL, NKX1-2
- NKX2-2, NKX2-4, NKX2-5, NKX2-6, NKX2-8, NKX6-1, NKX6-2, NLRP14, NME5, NME8, NNAT, NOBOX, NODAL, NOG, NOSIP, NOTCH1, NOTCH2, NOTCH2NLA, NOTCH3, NOTCH4, NOTO, NPAP1, NPHS1, NPM2, NPNT, NR2E1, NR5A2, NRARP, NRL, NRP1, NRP2, NTN5, NTNG1, NTNG2, NTRK1, NTRK2, NTRK3, NUMB, NUMBL, NUS1, NXN, OBSCN, ODF1, ODF2, ODF4, OLFM1, OLFML3, OLIG1, OLIG2, OSGIN1
- OSTN, OTP, OTX1, OTX2, OVOL2, PAFAH1B1, PAK3, PAQR5, PAQR7, PAQR8, PAX1, PAX2, PAX3, PAX4, PAX5, PAX6, PAX7, PAX8, PAX9, PBX1, PDGFA, PDGFB, PDGFC, PDGFD, PDGFRA, PDGFRB, PDILT, PDLIM7, PDPN, PDX1, PERCC1, PFN4, PGF, PHACTR4, PHC1, PHC2, PHC3, PHOX2B, PI15, PITX1, PITX2, PITX3, PIWIL1, PIWIL2, PIWIL3, PIWIL4, PKDCC, PKP1, PLAA, PLAC1
- PLCZ1, PLEKHB1, PLXNB2, PLXND1, PMCH, POGK, POGLUT1, POPDC1, POU3F3, POU4F1, POU4F2, POU5F1, PPDPF, PPP1R9A, PPP1R9B, PRDM15, PRICKLE3, PRKX, PRM1, PRM2, PRM3, PROX1, PRR15, PRRX1, PRRX2, PRTG, PSME4, PTF1A, PTK2, PTP4A1, QKI, RAB18, RAB23, RACGAP1, RACK1, RAD21, RADIL, RAPGEF2, RAX, RBM11, RBM19, RBM45, RBPMS2, RELN, RERE, RFNG, RFX3, RFX6, RHOB, RICTOR
- RIPOR2, RIPPLY1, RIPPLY2, RIPPLY3, RNF111, RNF114, RNF17, RNF43, ROBO1, ROBO2, ROBO3, ROBO4, ROR2, RORA, RORB, RORC, RPL10, RSPO2, RTL1, RTTN, RUFY3, RYR1, RYR2, SATB2, SCMH1, SCRIB, SCUBE2, SCX, SEBOX, SEMA3A, SEMA3C, SEMA3D, SEMA3E, SEMA4A, SEMA4B, SEMA4C, SEMA4D, SEMA4F, SEMA4G, SEMA5A, SEMA5B, SEMA6A, SEMA6B, SEMA6C, SEMA6D, SEMA7A, SERPINE2, SETD2, SETDB2, SFRP1
- SFRP2, SFRP4, SFRP5, SH2D2A, SHB, SHH, SHISA2, SHISA3, SHOX, SHOX2, SHROOM2, SHROOM3, SHROOM4, SHTN1, SIAH1, SIK1, SIM1, SIM2, SIRT1, SIRT6, SIX1, SIX2, SIX3, SIX4, SIX5, SIX6, SIX6OS1, SLC22A16, SLC26A8, SLC2A14, SLC9C1, SLCO4C1, SLIT1, SLIT2, SLIT3, SMO, SMOC1, SMPD3, SNAI1, SNAI2, SOHLH1, SOHLH2, SORT1, SOX11, SOX2, SOX3, SOX6, SPAST, SPATA16, SPATA19
- SPATA2, SPATA20, SPATA24, SPATA6, SPATA9, SPDYA, SPEM1, SPESP1, SPI1, SPIN1, SPMAP2, SPRY1, SPRY2, SPRY4, SRF, SRPK3, SSC5D, STIL, STK36, STMN1, STPG4, STRBP, SUCO, SUFU, SUPT20H, TAF7L, TAF8, TAL1, TAPT1, TBATA, TBC1D23, TBC1D32, TBCB, TBPL2, TBX1, TBX18, TBX2, TBX20, TBX3, TBX4, TBX5, TBX6, TBXT, TCF12, TCF15, TCF23, TCFL5, TCP11, TCTN1, TDRD1
- TDRD12, TDRD5, TDRD6, TDRD9, TDRG1, TENM4, TESMIN, TET1, TET3, THEMIS, THOC6, TIMELESS, TKTL1, TLL1, TLL2, TLX1, TLX2, TLX3, TMEFF1, TMEM100, TMEM107, TMEM14B, TMEM198, TMEM53, TMEM88, TNFAIP2, TNFRSF12A, TNFSF11, TNFSF12, TNP1, TNP2, TP63, TPGS1, TPRX1, TPRX2, TPRXL, TRAF4, TRIM54, TRIM71, TRIML1, TRNP1, TSHZ1, TSHZ2, TSHZ3, TSKU, TSNAX, TSNAXIP1, TSPY1, TSPY10, TSPY2
- TSPY3, TSPY4, TSPY8, TSPY9, TSSK1B, TSSK2, TSSK3, TSSK4, TSSK6, TTLL7, TUBD1, TULP3, TWIST1, TWIST2, TWSG1, TXNDC2, TXNDC8, TXNRD3, TYMP, UBTFL1, UNC45A, UNC45B, UNC5A, UNC5B, UNC5C, UNC5D, UNCX, USP7, UTP14C, UTP25, UTP3, VAMP5, VANGL2, VAX1, VAX2, VEGFA, VEGFC, VEGFD, VENTX, VIRMA, VRTN, VSTM5, VSX1, VSX2, VWC2L, WDFY3, WDR18, WDR47, WIF1, WIPF3
- WLS, WNT1, WNT10A, WNT10B, WNT11, WNT16, WNT2, WNT2B, WNT3, WNT3A, WNT4, WNT5A, WNT5B, WNT6, WNT7A, WNT7B, WNT8A, WNT8B, WNT9A, WNT9B, WTAP, XBP1, ZAR1, ZAR1L, ZBTB17, ZBTB18, ZBTB7A, ZBTB7B, ZC3H12A, ZC3H13, ZC4H2, ZFP36L1, ZFP36L2, ZFP41, ZFP57, ZFR, ZGLP1, ZIC1, ZIC2, ZIC3, ZIC5, ZNF141, ZNF260, ZNF3, ZNF335, ZNF423, ZNF521, ZNF541, ZNF568, ZNF609
- ZNF830, ZNRF3, ZSCAN2